# C22970
KEGG compound C22970
Also called: GPI-anchor biosynthesis intermediate 7

## Properties
* Formula: C58H105N4O43P4R(R1)(R2)

## Reactions
* C22970 + H2O <=> C22971 + Hexadecanoic acid (R13398, EC 3.-.-.-)

## Pathways
* Glycosylphosphatidylinositol (GPI)-anchor biosynthesis (map00563)
* Metabolic pathways (map01100)

## Modules
* GPI-anchor remodeling (M00983)

## Networks
* GPI-anchor biosynthesis (nt06018)

## Comment
* Generic compound in reaction hierarchy
* R = unsaturated fatty acyl
* R1 = fatty acyl
* R2 = protein
* Same as: G13150

## Cross-references
* PubChem: 503268973
